Curated chemical-gene interactions, Comparative Toxicogenomics Database
Organism: Chrysemys picta

Interactions in context:
- the compound inhibits the reaction [[6-fluorotestosterone co-treated with Norgestrel] binds to and results in increased activity of AR protein] (PMID 33049310)

Compound: tributyltin (MeSH C011559)
